Tretinoin (part 2 of 15)
Homo sapiens, Comparative Toxicogenomics Database, MeSH D014212

- CDKN1C, CKB, COL6A1, COL8A2, CXCL1, CYP3A7, DSC1, EIF4EBP2, FABP5, FASN, FASTK, FGF1, FKBP8, FLG, GDF2, IL24, KRT1, KRT10, KRT14, KRT17, KRT5, KRT6A, KRT75, LAMA2, LAMA3, MFAP2, MMP10, NEFL, PTGS2, RHOB, RNF5, S100A8, SERPINB8, SOCS1, SPRR1B, SULT2A1, THBS1, UVRAG, VEGFC (PMID 15982314)
- ATP2A2, CCL2, CCNE2, CDC45, CEBPZ, CTPS1, DESI2, EBNA1BP2, EIF2S1, ETV5, FEN1, FUBP1, GART, GINS1, HAT1, HMOX1, MCM3, NME1, NOLC1, NOP16, NOP56, PA2G4, PAICS, PNP, POLD3, POLE2, POLR1C, PSMD11, PUM3, RARS1, RFC3, SF3A3, SLC7A1, SLC7A5, TFRC, TOE1, TSR1 (PMID 16054129)
- AURKAIP1, CDCA7L, CIAO1, CNBP, CSNK2B, CUL4A, DCK, DDAH2, DEK, EEF1G, GPX1, HDAC11, HDAC3, HSPA8, ILKAP, IRX3, LGALS1, LYL1, MND1, NDUFS8, PPIL6, PSMC2, PTMA, RNF7, SLC26A10P, SNRPB, SOD1, SRRT, STMN1, SUMO1, TPT1, UBA3, YBX1 (PMID 17218384)
- CDC42EP3, CEBPD, CTSG, CTSH, CYTL1, DAG1, FSCN1, GSAP, HDC, HHEX, HK2P1, IGFBP4, INSIG1, ITM2A, JAG1, KBTBD11, KCNH2, LYZ, MRC2, MSMO1, N4BP2L1, NUCB2, PHIP, PRDM8, SLC20A1, SLC7A2, SRSF4, STAB1, TENT5A, TMEM243, WDR18 (PMID 15894607)
- ABCE1, ANXA8L1, CSE1L, DDX10, ECI2, EIF3C, EIF4E, EIF4EBP1, FUBP3, GARS1, GRB10, MAD1L1, MOK, NAE1, NTHL1, PPM1G, PPP3CA, PRMT1, RAP2A, RUVBL2, TPM4, UBE3A (PMID 16140955)
- ABCB10, ASS1, CCNA1, COL4A2, CTNNA1, EIF3B, HSPD1, HSPE1, LGALS3, LPP, MYB, MYBL2, MYC, NOP2, PDCD5, PHB1, POU2AF1, PRDX1, SRM, SRPK1, TCF12 (PMID 12875902)
- BRAF, CUL5, FGF12, GDF15, GTF2H3, IGFBP6, MRPS12, PRRX1, PTPRK, RIN1, RRAGA, SGCB, SMARCA5, ST6GALNAC2, SULT1A3, TBR1, WNT2 (PMID 17045167)
- FLG2, LCE1B, LCE2B, LCE3D, RPTN, SPRR1A, SPRR2B, SPRR2C, SPRR2G, SPRR3 (PMID 25240866)
- CD9, DPPA3, GDF3, NANOG, PHC1, POU5F1, SCNN1A, SLC2A3 (PMID 16168501)
- CYP2C18, CYP2C19, CYP2C9, CYP2J2, CYP2W1, CYP3A4, CYP4B1, LORICRIN (PMID 16985168)
- ALDH1A2, FOXC2, MEOX1, MESP2, TCF15, UNCX, WNT5A (PMID 31711903)
- CDKN1A, CTNNB1, MMP2, NKX2-1, PAX8, SLC5A5, TTF1 (PMID 21924320)
- KPNA2, KPNB1, TNPO2, XPO1, XPO5, XPO6, XPO7 (PMID 18614847)
- MIR106A, MIR129-1, MIR181A2, MIR181B-1, MIR181C, MIR181D, MIR20B (PMID 18941112)
- DCX, DIO2, NES, SYP, TUBB3 (PMID 36805303)
- L1CAM, NR4A2, SLC32A1, TBX6, TP53 (PMID 34742744)
- EZH2, JARID2, KDM1A, KMT2A (PMID 22906706)
- MIR302A, MIR302B, MIR302C, MIR367 (PMID 23903816)
- ABCA1, ABCG5, ABCG8 (PMID 30709899)
- BHMT, CBS, MGAT5 (PMID 19960509)
- CCNA2, CDK1, UTF1 (PMID 17138961)
- DLK1, PTPRU, TIAL1 (PMID 16012519)
- DNMT1, DNMT3A, DNMT3B (PMID 17273765)
- DPYSL2, MYCN, PAX3 (PMID 17229153)
- IFNG, IL12A, IL12B (PMID 15189689)
- AZU1, PRTN3 (PMID 26892147)
- BIRC5, CCNB2 (PMID 16574167)
- CYP1A1, CYP1A2 (PMID 16882163)
- EEF1A2, TERT (PMID 15770638)
- FAS, MCL1 (PMID 17034753)
- FGFR2, FGFR4 (PMID 7680553)
- FN1, TIMP2 (PMID 24374174)
- IL2, TBX21 (PMID 17118196)
- IRX4, MYL2 (PMID 30416051)
- IVL, S100A9 (PMID 17214633)
- ALB (PMID 16608438)
- ALK (PMID 20576349)
- ANXA2 (PMID 12165291)
- BCL2 (PMID 12644474)
- BTC (PMID 16470170)
- CCND1 (PMID 17453147)
- CCND3 (PMID 16024653)
- CCNE1 (PMID 15194426)
- CDKN2A (PMID 16494909)
- CRIPTO (PMID 16954206)
- CYP4A11 (PMID 16712844)
- CYP4F11 (PMID 19812349)
- CYP7A1 (PMID 21274875)
- DDX17 (PMID 10718294)
- F3 (PMID 10400422)
- FASLG (PMID 16957513)
- FOS (PMID 15790450)
- GFI1 (PMID 16888099)
- GTF2A1L (PMID 16646664)
- HGF (PMID 11223164)
- HOXA9 (PMID 28961318)
- HRH4 (PMID 27368152)
- ID2 (PMID 17310985)
- IL5RA (PMID 7579340)
- IL6 (PMID 17033190)
- KRT13 (PMID 17185354)
- MMP1 (PMID 16467367)
- MMP26 (PMID 16984259)
- MMP9 (PMID 16914095)
- MPO (PMID 16140954)
- NPM1 (PMID 17318229)
- PLAUR (PMID 19642359)
- PTPN11 (PMID 32417439)
- PTPN3 (PMID 16129123)
- RARB (PMID 10673743)
- REST (PMID 26655721)
- RPE65 (PMID 12910240)
- RXRG (PMID 10866818)
- SDR16C5 (PMID 27793605)
- SLC10A1 (PMID 25550158)
- TGFB1 (PMID 17196394)
- TGM1 (PMID 10953040)
- TNF (PMID 16292516)
- TSHR (PMID 17679169)
- VEGFA (PMID 16322068)
- WT1 (PMID 15749674)

Tretinoin results in increased expression of mRNA:
- ABCB11, ABCC12, ABHD2, ABRACL, ACAA1, ACAP2, ACAT2, ACER3, ACOX1, ACP2, ACP3, ACSL4, ACSS2, ACTB, ACTC1, ACTR2, ACTR3, ADAM17, ADAM28, ADAMDEC1, ADAMTSL4, ADAP2, ADAR, ADCY4, ADD1, ADGRE2, ADGRE3, ADGRE5, ADGRG3, ADGRG5, ADIPOR2, ADORA2A, ADSS1, AFF1, AGAP2, AGL, AGTRAP, AIM2, AK4, AKAP10, AKAP9, AKTIP, ALDH3B1, ALDOA, ALPK1, AMPD2, AMPD3, ANAPC11, ANK1, ANKDD1A, ANKFY1, ANKMY2, ANKRD10, ANKRD12, ANKRD13A, ANKRD45, ANKZF1, ANTXR2, AOAH, AOC1, AP1G2, AP3S1, AP5B1, APAF1, APBB1IP, APH1B, APOA4, APOBEC3C, APOBEC3D, APOBEC3F, APOBEC3G, APOBR, APOL1, APOL2, APOL3, APOL6, APRG1, ARAP1, ARAP2, ARG1, ARHGAP12, ARHGAP15, ARHGAP18, ARHGAP26, ARHGAP30, ARHGEF1, ARHGEF18, ARID4B, ARL11, ARL14EPL, ARL8A, ARLN, ARMC8, ARPC1A, ARPC2, ARPC4, ARPC4-TTLL3, ARPC5, ARRB2, ARRDC2, ARSA, ARSD, ASAP1, ASB12, ASB2, ATG16L2, ATG2A, ATG7, ATG9A, ATL1, ATOSB, ATP11B, ATP13A1, ATP5F1EP2, ATP6V0B, ATP6V0C, ATP6V0E1, ATP6V1B2, ATP6V1E1, ATP8B4, AZI2, B3GNT5, B3GNT8, BACH1, BASP1, BATF, BAZ1A, BAZ2A, BCAP31, BCKDHA, BCL2L11, BCL6, BEGAIN, BEST1, BHLHE41, BIN3, BLOC1S1, BLZF1, BMP2K, BMX, BNIP3, BRI3, BROX, BST1, BTN2A1, BTNL8, C11orf71, C14orf119, C16orf54, C19orf38 (PMID 33167477)
- C1GALT1, C1GALT1C1, C1orf122, C1orf162, C1RL, C3, C3AR1, C3orf38, C3orf80, C5AR1, C5AR2, C6orf62, CALCOCO1, CAMKK1, CAMP, CAP1, CAPN3, CAPNS2, CAPZA1, CAPZA2, CAPZB, CARD16, CARD8, CARS2, CASP10, CASP8, CASS4, CAST, CAT, CATSPER1, CBL, CC2D2B, CCDC140, CCDC159, CCDC174, CCDC88B, CCL23, CCNJ, CCNL1, CCRL2, CD101, CD24, CD244, CD274, CD2AP, CD300LB, CD300LF, CD36, CD37, CD4, CD40, CD46, CD47, CD48, CD58, CD59, CD63, CD68, CD69, CD74, CD79A, CD82, CD83, CD84, CD86, CD93, CDA, CDC42, CDC42EP4, CDC42SE2, CDK14, CDS2, CEACAM3, CEACAM4, CEACAM5, CEACAM8, ADA2, CEP128, CEP72, CES1, CFL1, CFP, CHCHD10, CHD8, CHKB, CHKB-CPT1B, CHMP2A, CHMP2B, CHMP4B, CHMP5, CHRNE, CHST7, CIMAP1B, CIRSR, CKAP4, CLC, CLEC12A, CLEC1A, CLEC2B, CLEC4A, CLEC4D, CLEC4E, CLEC5A, CLEC6A, CLHC1, CLIC1, CLK3, CLTCL1, CMIP, CMPK2, CMTM3, CMTR1, CNIH4, COL9A3, CORO1B, COX5B, COX7B, COXFA4, CPD, CPM, CPPED1, CPT1B, CPT2, CR1, CR1L, CREB3L2, CREBRF, CRISPLD2, CRLF3, CRTC2, CSF1, CSF1R, CSF2RB, CSK, CSNK1D, CSRNP1, CTBS, CTNNB1, CTSC, CTSL, CTSZ, CX3CR1, CXCL10, CXCR2, CXCR4, CXorf38, CYB5R4, CYBC1, CYLD, CYP4F12 (PMID 33167477)
- CYP4F2, CYP4F8, CYP51A1, CYSLTR1, CYSTM1, CYTH4, CYTIP, DAAM2, DAPP1, DAW1, DAZAP2, DCAF12, DCAF5, DCSTAMP, DDAH1, INTS6L, DDX60, DDX60L, DEF8, DEFA6, DEGS1, DENND4B, DENND4C, DENND5A, DERL1, DERL2, DHCR7, DIP2A, DIPK2A, DMXL2, DNAJB1, DNAJB2, DNAJC13, DNAJC25-GNG10, DNAJC3, DNAJC4, DNAJC5B, DNASE1L1, DNTTIP1, DOCK10, DOCK11, DOK3, DPY19L3, DSE, DTX3L, DUSP28, DUSP4, DYNLT1, DYNLT5, EAF2, EBI3, EBP, EDEM1, EDEM2, EEPD1, EFHD2, EFR3A, EGLN3, EID3, EIF2AK2, EIF5, ELF1, ELL, ELOVL6, EMB, EML4, EMX2, ENG, ENO1, ENTPD1, ENTPD6, ENTPD7, EPG5, EPHA1, EPHB2, EPSTI1, EPX, ERAP1, ERAP2, ERG28, ERLIN1, ERMAP, ERMN, ERO1A, ERP44, ERVK13-1, ETS1, ETS2, ETV7, EVL, EXT1, FABP6, FADS2, FAH, FAM157A, FAM157B, TOGARAM2, ZBED11, FAM20C, FAM32A, TENT5A, CYRIA, CYRIB, RIPOR2, FBN1, FBRS, FBXL17, FBXO6, FBXW7, FCAR, FCGR1A, FCGR1BP, FCGR2A, FCGR2C, FCGR3A, FCGR3B, FDFT1, FFAR2, FFAR3, FGD2, FGD3, FGD4, FGL2, FHIP1B, FHL3, FIG4, FITM1, FKBP15, FKBP2, FLII, FLNA, FLT1, FMNL1, FMO4, FMR1, FNDC3A, FOLR3, FPR1, FPR2, FRRS1, FTH1, FUCA2, FXYD5, GAB3, GABARAP, GADD45B, GALC, GALE, GALNS, GALP (PMID 33167477)
- GAPT, GBA1, GBA3, GBE1, GBP5, GCNT2, GFI1B, GFOD1, GGT5, GHDC, GHRL, GIMAP4, GIMAP6, GIT2, GK2, GLA, GLIPR1, GMIP, GMPR, GNAI2, GNAO1, GNAT2, GNB2, GNG2, GNG5, GPA33, GPANK1, GPCPD1, GPI, GPR107, GPR132, GPR141, GPR18, GPR34, GPR35, GPR42, GPR65, GPR82, GPR84, GPSM3, GRAMD1B, GRB2, GRB7, GRIN2D, GRINA, GRK2, GRK6, GSK3B, GTPBP1, GTPBP2, GUSB, GYS1, H1-0, H2BC4, HACD4, HAL, HAVCR2, HCAR2, HCAR3, HCLS1, HCP5, HCST, HDAC4, HECTD3, HELZ2, HERC5, HERPUD2, HESX1, HEXA, HIF1A, HK2, HLA-A, HLA-DMA, HLA-L, HLA-V, HMGCR, HMGCS1, HNMT, HNRNPLL, HP, HPS5, HRH2, HSBP1, HSH2D, HSPA5, HTATIP2, ICAM4, IDH3G, IDI1, IER2, IER5, IFI27, IFI44L, IFIH1, IFIT5, IFITM10, IFITM2, IFNA13, IFNA8, IFNAR1, IFNAR2, IFNB1, IFNGR1, IFNGR2, IGF2R, IGIP, IGSF6, IKBKG, IL10RA, IL16, IL18RAP, IL1A, IL1RAP, IL2RG, IL31RA, IL4R, IL6R, ING1, INPP4A, INPP5F, INSIG1, INSIG2, IPCEF1, IRAK2, IRF2, ISG20, IST1, ITGAL, ITPK1, ITPR1, ITPRIP, ITSN1, ITSN2, JAK2, JAML, JKAMP, JMJD1C, JUNB, JUP, KBTBD8, KCNE1, KCNE3, KCNH4, KCNK5, KDM2A, KDM3A, KDM4C, KDM6A, KDM6B, KIAA0319L (PMID 33167477)
- KIF21B, KIF3C, KIF5B, KISS1, KLF7, KMO, KMT2C, KMT2E, KRTAP2-3, KSR1, LACC1, LACTB, LAIR1, LAIR2, LAMP5, LAMTOR1, LAMTOR2, LAMTOR3, LAMTOR4, LAMTOR5, LAP3, LBR, LCOR, LCP1, LDHA, LGALS12, LGALS9B, LILRA5, LILRB2, LIMK1, LIMK2, LIN7A, LINC01270, LIPC, LIPN, LITAF, LMBR1L, LNPEP, LNPK, LOXL3, LPAR2, LPP, LPXN, IRAG2, LRP5L, LRRC25, LRRC31, LRRC32, LRRC43, LRRK2, LRRN3, LRRTM2, LTA4H, LY86, LYL1, M6PR, MACC1, MAD2L1BP, MAN2B2, MANBA, MAP1S, MAP2K3, MAP2K6, MAP3K11, MAP3K13, MAP3K3, MAP4K2, MAPK3, MAPKAPK3, MARCHF2, MARCKS, MARK2, MAST3, MBD4, MBD6, MBOAT7, MCEMP1, MCL1, MCOLN1, MCRIP2, MCU, MED15, MED18, MEDAG, MEGF9, MERTK, METRNL, MFN2, MFSD12, MGAM, MGAM2, MGAT1, MGAT4B, MGAT5, MGLL, MGST2, MICB, MICU1, MID1IP1, MIDN, MIER1, MILR1, MINDY3, MINK1, MRTFA, MLKL, MLXIP, MMP25, MMP8, MOB3A, MORC3, MOSPD2, MOV10, MPEG1, MPHOSPH10P1, MR1, MRPS18C, MS4A6A, MSL3, MSMO1, MSRB1, MSRB2, MT1F, MTF1, MTHFS, MTMR11, MTMR14, MTMR3, MTMR6, MTMR7, MTMR8, MVK, MX1, MX2, MYADM, MYDGF, MYL12A, MYL12B, MYL5, MYO1F, MYO1G, MYO7B, N4BP1, NAA10, NABP1, NADK, NADSYN1, NAGA, NAGK, NAPA (PMID 33167477)
- NARF, CIAO3, NBEAL2, NBN, NBPF19, NBR1, NCEH1, NCF4, NCKAP1L, NCOA2, NCSTN, NDUFA1, NDUFB1, NDUFB4, NDUFC1, NDUFV3, NEB, NECAP1, NECAP2, NEMF, NEU1, NEXN, NFAM1, NFATC2, NFIL3, NFKB1, NFKB2, NFKBIA, NFKBID, NFKBIE, NHLRC3, NINJ2, NLRC4, NLRP12, NLRP3, NME8, NMRK1, NOP10, NOTCH1, NPTN, NQO2, NR1H2, NR4A2, NRBF2, NRN1, NSDHL, NSUN5, NT5C2, NT5C3A, NUCB1, NUDT16, NUDT4, NXF1, NXF3, NXPE3, NXT2, OAS3, OASL, OAT, OAZ1, OLIG1, OR2D3, OR4K1, OR52K1, OR52K2, OR56A5, OR56B1, ORAI2, ORAI3, ORM1, ORM2, ORMDL2, OS9, OSBPL11, OSCAR, OSTF1, P2RX1, P2RX4, P2RY13, P2RY6, P4HA1, P4HB, PADI4, PAG1, PAM, PANK2, PARD6B, PARP10, PARP12, PARVG, PATL1, PBX2, PCGF5, PCMTD1, PCNX1, PCTP, PCYOX1L, PDCD1LG2, PDCD6IP, PDE1B, PDE3B, PDE4B, PDIA3, PDK3, PDLIM2, PDXDC1, PDZD8, PECAM1, PECR, PELATON, PELI1, PGA4, PGAM1, PGAM4, PGK1, PHACTR2, PHGR1, PHKG2, PHOSPHO1, PHYKPL, PI3, PI4KB, PICALM, PIGB, PIGG, PIK3AP1, PIK3R5, PILRA, PIM2, PIM3, PIP4P1, PITPNM2, PKN2, PLAC8, PLAG1, PLAGL2, PLAUR, PLB1, PLCB2, PLCG2, PLD4, PLEKHA2, PLEKHF2, PLEKHO2, PLSCR2, PLXNC1, PML, PNOC, PNP, PNPLA1 (PMID 33167477)
- PNPLA8, PNPT1, POFUT4, PPFIA4, PPIB, PPIF, PPM1M, PPP1R12A, PPP1R15B, PPP1R21, PPP1R9B, PPT1, PRAMEF5, PRAMEF6, PRDX5, PRG3, PRKAG1, PRKCA, PRKD2, PROK2, PRR13, PSD4, PSENEN, PSMB8-AS1, PSME1, PSTPIP2, PTAFR, PTGER2, PTP4A2, PTPN12, PTPN22, PTPN6, PTPN7, PTPRJ, PTPRO, NECTIN1, PYCARD, PYM1, QSOX1, RAB11FIP1, RAB11FIP2, RAB13, RAB14, RAB1A, RAB20, RAB27A, RAB29, RAB37, RAB5IF, RAB8B, RALB, RAP1A, RAP2C, RAPGEF1, PLAAT4, RASA1, RASA2, RASGRP3, RASGRP4, RBCK1, RBM38, RBM7, RBPJ, RBX1, RCHY1, RELL1, RELT, RENBP, COP1, RGCC, RGL2, RGL4, RGS1, RGS18, RHBDF2, RHOB, RHOG, RHOH, RILPL2, RIN1, RIN3, RIOK3, RIPK1, RIPK3, RLF, RNASE2, RNASE3, RNASEL, RNASET2, RNF113A, RNF122, RNF13, RNF144B, RNF145, RNF19B, RNF24, RNF4, RNF44, RNPEP, ROCK1, ROGDI, ROR2, RP2, RPE, RPL36AL, RPS6KA1, RPS6KA4, RSAD2, RSPH3, RSRP1, RTN2, RUNX3, S100A12, S100A5, S100B, SAMD8, SAMHD1, SASH3, SBF2, SBNO2, SC5D, SCAF11, SCAND2P, SCARB2, SCIMP, SEC14L2, SEC22B, SEC24D, SEC62, SECISBP2L, SELP, SELPLG, SEMA4B, SEMA4D, SEMA6B, SEMA7A, SERF2, SERINC1, SERPINA1, SERPINB2, SERTAD3, SESN3, SETD1B, SETX, SFT2D1, SFXN3, SFXN5, SH2D3C, SH3BGRL, SH3BP2 (PMID 33167477)
- MNMIP1, SH3RF1, SHC1, SHFL, SHISA5, SHISAL2A, SIGLEC1, SIGLEC10, SIGLEC12, SIGLEC7, SIK1, SIPA1L1, SIRPB1, SIRPB2, SIRPD, SIRT5, SLAMF6, SLAMF7, SLAMF8, SLC12A6, SLC15A2, SLC15A3, SLC16A6, SLC18A1, SLC22A1, SLC22A20P, SLC22A23, SLC24A3, SLC24A4, SLC25A11, SLC25A20, SLC25A40, SLC25A45, SLC2A14, SLC35A1, SLC36A4, SLC37A1, SLC39A1, SLC43A2, SLC49A4, SLC51A, SLC5A10, SLC67A1, SLC6A8, SLC71A2, SLC7A7, SLC7A8, SLC8B1, SLC9A1, SLC9A7, SLC9A8, SLCO3A1, SLCO5A1, SLFN5, SLPI, SMAP2, SMCR8, SMPD2, SMPDL3B, SMUG1, SNAP23, SNRK, SNRPB2, SNX10, SNX11, SNX13, SNX2, SNX27, SORT1, SP100, SP110, SP140L, SP5, SPAG1, SPAG4, SPECC1, SPECC1L-ADORA2A, SPG11, SPG21, SPG7, SPOPL, SPPL2A, SPTBN5, SPTLC2, SQLE, SQOR, SRBD1, SREBF1, SREBF2, SRGAP1, SRGN, SRP54, SSH2, SSR4, SSX8P, ST14, ST20-AS1, ST20-MTHFS, ST3GAL2, ST7L, ST8SIA4, STAC3, STAP1, STARD10, STARD4, STAT2, STK17A, STK38, STK38L, STK4, STX11, STX12, STX16, STX16-NPEPL1, STX3, STX4, STX7, STXBP5, STYXL1, SUCNR1, SUMF1, SUPT4H1, SUSD3, SUSD6, SV2A, SVIL, SWSAP1, SYK, SYNJ1, SYNRG, TAAR3P, TADA2B, TADA3, TAF7, TAGAP, TAGLN2, TALDO1, TANGO2, TANK, TAP2, TAPBP, TAPBPL, TARM1, TASL, TATDN3, TBC1D10B, TBC1D10C, TBC1D13, TBC1D3K, TBCC (PMID 33167477)
- TBK1, TBL2, TBXAS1, TCF7L2, TCN2, TCP11L2, TEAD3, TESC, TET2, TFE3, TFEC, TFPT, TFRC, TGFB1, TGFBR2, TGIF2-RAB5IF, TGOLN2, THBS1, TIGD5, TLE3, TLE4, TLR1, TLR2, TLR6, TLR8, TM4SF19, TM4SF19-DYNLT2B, TMBIM4, TMC8, TMEM123, TMEM127, TMEM131, TMEM135, TMEM140, TMEM141, TMEM154, TMEM156, TMEM164, TMEM167B, TMEM170B, STING1, TMEM229B, TMEM234, TMEM38B, PIP4P2, TMEM59, TMEM62, TMEM63A, TMEM71, TMEM91, TMEM92, TMF1, TMSB4Y, TNFAIP3, TNFAIP6, TNFRSF10B, TNFRSF10C, TNFRSF10D, TNFRSF9, TNFSF13B, TNFSF9, TNIK, TNIP1, TOB1, TOM1, TOR1A, TOR1AIP1, TPI1, TPM3, TPP1, TPPP3, TPRA1, TRAF1, TRAF3, TRAF3IP2, TRAF6, TRAFD1, TREM1, TREML2, TRIM14, TRIM21, TRIM34, TRIM5, TRIM56, TRIM69, TRIM6-TRIM34, TRIM8, TRIP12, TRPC4AP, TRPM4, TRPV4, TSC22D4, TSPAN31, TSPO, TSPYL1, TTLL3, TTLL4, TTYH3, TUBGCP2, TVP23B, TXLNB, TXNDC11, TXNDC2, TXNIP, TYK2, UBAP1, UBC, UBE2D1, UBE2Q1, UBE2W, UBE2Z, UBL3, UBQLNL, UBR2, UBXN2B, UBXN6, UCP2, UGP2, UNC119, UNC13D, UNC93B1, UPB1, UPRT, UQCR10, UQCR11, USF1, USF3, USP38, USP41P, VAMP3, VAMP7, VCL, VCPIP1, VDR, VEGFB, VENTX, VILL, VNN2, VOPP1, VPS11, VPS18, VPS28, VPS37C, VPS41, VPS52, VSIG4, WASHC4, WBP1L, WBP2, WDFY3 (PMID 33167477)
- WDR1, WDR37, WDR44, WDR7, WHAMM, WIPF2, WNK1, WSB2, WWP2, XRN1, YIPF2, YTHDF3, ZBP1, ZBTB34, ZBTB41, ZBTB43, ZBTB47, ZBTB7A, ZBTB7B, ZC3HAV1, ZCCHC2, TUT7, ZDHHC12, ZDHHC18, ZDHHC3, ZDHHC7, ZFAND3, ZFAND5, ZFAND6, ZFP36, ZMIZ2, ZNF106, ZNF124, ZNF143, ZNF155, ZNF160, ZNF223, ZNF224, ZNF267, ZNF385A, ZNF394, ZNF430, ZNF432, ZNF44, ZNF45, ZNF513, ZNF560, ZNF595, ZNF622, ZNF652, ZNF654, ZNF669, ZNF75D, ZNF778, ZNF780A, ZNF780B, ZNFX1, ZNRF2 (PMID 33167477)
- ABAT, ABCA5, ABCB4, ABCD3, ABCG1, ABTB3, ACKR3, ACSL1, ADAMTS1, ADAMTS18, ADAMTS19, ADAMTS3, ADAMTS5, ADARB1, ADGRF5, ADGRG6, ADGRL4, ADRA2A, AFAP1, AFF3, AFP, AGPAT3, AGTR1, AHNAK, AK3, ALCAM, ALKAL2, ALX1, ALX3, ANGPT1, ANGPT2, ANK3, ANKH, ANKRD44, ANO6, ANTXR1, ANXA3, ANXA4, APOLD1, ARHGAP24, ARHGAP28, ARHGAP6, ARHGEF3, ARID5B, ASAH1, ASCL1, ASIC2, ATF6, ATOH8, ATP10D, ATP23, ATP8B1, ATRNL1, ATXN1, B3GALNT1, B4GALT1, BAALC, BAG2, BAMBI, BCL2, BDNF, BMI1, BMPER, BMPR1B, BMPR2, BNC1, BNC2, C11orf96, C15orf61, C1QTNF3, CA3, CACNA1D, CADPS, CALCA, CAMK2N1, CARD10, CCDC198, CCDC80, CCN1, CCPG1, CD164, CD22, CDCP1, CDH1, CDH12, CDH13, CDH3, CDH7, CDK6, CDS1, CEP70, CEP85L, CFLAR, CGNL1, CHMP4C, CHPT1, CHRDL1, CHRNA3, CLDN8, CLIC5, CLIP4, CNGA1, CNR1, CNTN1, CNTN4, COBLL1, COL12A1, COL14A1, COL1A2, COL22A1, COL24A1, COL25A1, COL2A1, COL3A1, COL5A2, COLEC12, COMMD3, COMT, CORIN, CP, CPE, CPEB2, CPED1, CRIM1, CRYBG1, CRYM, CSGALNACT1, CST1, CTHRC1, CTSB, CYP1A1, CYP39A1, DACH2, DACT1, DACT3, DCBLD1, DCDC2, DCN, DDC, DDR2, DENND5B, DEPDC7, DIPK1A, DKK1, DLC1, DLX1, DLX2, DNAJC12, DOCK4, DOCK5 (PMID 21934132)
- DOCK9, DPF3, DRAM1, DRC11, DSC2, DSP, ECHDC2, EDIL3, EDNRA, EFEMP1, EFEMP2, EGFR, EGR2, EHD4, ELK3, ELL2, ELOVL7, ENPEP, EPB41L3, EPB41L4A, EPB41L5, EPCAM, EPOR, EPS8L2, ERBB4, ERRFI1, ESRP1, ESRP2, EXPH5, EYA1, F11R, F2RL1, F2RL2, F3, FAIM, FAM110B, FAM110C, FAM162B, FAM184A, FAM241A, FAR2, FBXO9, FERMT1, FEZ1, FGF10, FGF18, FGF9, FILIP1L, FKBP14, FLI1, FLRT3, FNDC5, FNIP2, FOXA2, FOXC2, FOXL2, FOXO1, FOXP1, FOXP2, FRAS1, FREM1, FREM2, FRMD4A, FRMD4B, FZD10, FZD4, FZD6, GABBR2, GABRB1, GABRB2, GABRR1, GALNT3, GAS2, GASK1B, GCH1, GDF10, GHR, GJA5, GJB6, GLCE, GLRB, GLS, GLT8D2, GNG11, GOLIM4, GPAT3, GPC6, GPR37, GPR87, GPX7, GRAMD1C, GRB14, GRHL1, GRIA4, GRIK1, GRIK2, GSAP, GSE1, GSTM3, GUCY1A1, GXYLT2, GYG1, GYPC, H1-0, H19, HAND2-AS1, HAPLN1, HBE1, HECTD4, HEY1, HEY2, HHEX, HIVEP2, HIVEP3, HOXA5, HOXB1, HOXB2, HOXB3, HOXB4, HOXB6, HOXB7, HOXC4, HOXC5, HOXC6, HOXD1, HOXD3, HOXD4, HPGD, HPS3, HPSE, HS6ST3, HSDL2, HSPA4L, HUNK, HYMAI, IFI16, IGDCC3, IGFBP7, IL13RA1, IL18R1, IL1R1, IL6ST, INHBA, INPP1, IPMK, IRF2BPL, IRX3, ISL1, ITGA2, ITGA8 (PMID 21934132)
- ITGA9, ITM2A, ITPRID2, ITPRIPL2, JAK1, KANK4, KCNA5, KCNAB1, KCNG1, KCNIP4, KCNJ16, KCNJ2, KCNK1, KCNQ1OT1, KCNQ5, KCTD1, KIAA1217, KIFAP3, KISS1R, KIT, KITLG, KLF5, KLHL14, KLK6, LAMA4, LAMP3, LAPTM4B, LBH, LGALS8, LHX1, LHX8, LIFR, LIMCH1, LIMS1, LINC00261, LPAR6, LPCAT2, LPGAT1, LPL, LRATD2, LRCH1, LRP10, LRRC1, LRRFIP1, LRRN4, LRRTM4, LUM, LYPD6, LYPD6B, LYRM4, MAB21L1, MAFB, MAFF, MAGEB3, MAGI2, MAL2, MALAT1, MAN1A1, MANEAL, MANSC1, MAP3K5, MAP3K8, MAP7, MARVELD2, MARVELD3, MAST4, MBD2, MBNL1, MBNL2, MBP, MCHR1, MCOLN3, MCTP1, ME1, MECOM, MEF2C, MEGF10, MEIS3P1, MEOX2, MFAP5, MGARP, MGAT4C, MID2, MIR21, MIR30C2, MIR99AHG, MITF, MME, MMP11, MMRN1, MORC4, MOXD1, MPPED2, MPZL2, MUC19, MXRA5, MYLIP, MYO5B, MYO6, MYOF, NCAM2, NDFIP2, NEAT1, NEDD4, NEFH, NEFL, NEFM, NELL1, NETO1, NFASC, NFAT5, NFIB, NIBAN1, NIPAL1, NKAIN2, NLGN1, NMU, NPFFR2, NPNT, NPPB, NPY1R, NPY5R, NR0B1, NR2F2, NR3C1, NR5A2, NRK, NRP1, NRXN1, NRXN3, NUB1, NUDT19, NXPH2, OGFRL1, ONECUT2, OSMR, OXR1, OXTR, P3H2, PABPC4L, PAPPA2, PATJ, PAX5, PBX1, PCDH10, PCDH17, PCDH19, PCDH20, PCDH8, PCDH9 (PMID 21934132)
- PCSK5, PDE10A, PDE11A, PDE4D, PDE5A, PDE8A, PDGFC, PDGFRA, PDK1, PDLIM1, PDZD2, PDZRN3, PDZRN4, PEAR1, PGCKA1, PGF, PGM1, PGM5, PHF11, PHF19, PHLDA1, PHOX2B, PIEZO2, PIGM, PITX2, PKP2, PLA2G12A, PLA2G4A, PLAGL1, PLBD1, PLCE1, PLCXD3, PLEKHA6, PLEKHH1, PLN, PLXNA2, POPDC1, POPDC3, POSTN, PPARA, PPARG, PPFIBP2, PPIC, PPM1H, PPP1R13B, PPP1R17, PPP1R3D, PRDM1, PRICKLE1, PRKAR1A, PRKD1, PRNP, PROM2, PROS1, PRSS35, PRSS8, PRXL2A, PTGR3, PTPMT1, PTPN3, PTPRE, PTPRG, PTPRM, PTX3, PWWP3B, QNG1, QPCT, RAPGEF4, RASSF4, RASSF5, RBM20, RBM43, RBM47, RBMS3, RCAN2, RDH10, REC8, RELN, RERG, RESF1, REV3L, RFTN1, RFX6, RGL3, RGN, RGS4, RGS5, RHOBTB3, RICTOR, RIN2, RIPPLY3, RNF150, RNF207, ROBO2, RPS11, RPS6KA3, RUBCNL, RUNX2, S100A11, SAMD5, SAMSN1, SAR1B, SASH1, SCMH1, SCN3B, SCNN1A, SCRN1, SCUBE3, SEMA3C, SEMA5B, SERPINB6, SERPINB9, SERPINE2, SERPING1, SERPINI1, SEZ6L, SGCD, SGK3, SH3BP5, SH3RF3, SH3YL1, SHE, SHOX2, SHROOM3, SIM1, SIX1, SIX2, SKAP2, SKIL, SLAIN2, SLC10A4, SLC10A7, SLC16A10, SLC16A7, SLC18B1, SLC1A3, SLC22A5, SLC35F2, SLC35G1, SLC40A1, SLC44A3, SLC44A5, SLC4A4, SLC5A7, SLC7A2, SLC7A5, SLC8A3, SLCO2A1, SLCO4C1, SLFN12 (PMID 21934132)
- SLITRK6, SMAD6, SMAD7, SMAD9, SMOC2, SMPDL3A, SMYD2, SNAP25, SNAP91, SNCA, SORL1, SOSTDC1, SOX8, SPATA18, SPATS2L, SPINT1, SPINT2, SPOCK3, SPON1, SPTBN1, SPX, SRPX, SRPX2, SRSF11, SSPN, SST, ST3GAL1, ST3GAL5, ST3GAL6, ST7, STAMBPL1, STRA6, STS, SULF2, SULT1C2, SVEP1, SVIP, SYTL5, TANC1, TBC1D8B, TBX1, TBX2, TBX3, TCF21, TCIM, TDRD6, TENM1, TENT5A, TES, TEX2, TEX9, TFPI, TFPI2, TGFA, THBS4, THSD7A, THSD7B, TIMP3, TIPARP, TLCD4, TLE2, TLR4, TMC5, TMEFF2, TMEM106B, TMEM117, TMEM125, TMEM144, TMEM150C, TMEM158, FAABTP, CDC50B, TMEM50B, TMEM64, TMEM87B, TMOD1, TMT1A, TNC, TNFRSF19, TNFSF15, TP53INP1, TPD52L1, TRIL, TRIM38, TRIM9, TRMT9B, TRNP1, TRPC3, TRPS1, TSHZ1, TSHZ2, TSHZ3, TSPAN13, TSPAN4, TSPYL5, TTC3, TUSC1, TWF1, TWIST1, TXK, UBASH3B, UBE2J1, UCA1, UGT3A1, UGT8, USP25, USP53, VAMP8, VAV3, VLDLR, VPS13C, VSIR, WDR72, WDR86, WLS, WNT3, WNT5A, WWTR1, ZC2HC1A, ZC3HAV1L, ZCCHC12, ZDHHC23, ZDHHC8BP, ZFHX3, ZFPM2, ZHX1, ZMIZ1, ZNF165, ZNF204P, ZNF503, ZNF703, ZNF827 (PMID 21934132)
- AASDHPPT, ABCA1, ABCA7, ABHD11, ABI2, ABRAXAS1, ACADVL, ACO1, ADAM19, ADAM8, ADAMTS9, ADH5, ADRA2C, AFTPH, AGO4, AGTPBP1, AIG1, AJAP1, AKR1C3, AKT3, ALDH5A1, ALK, AMFR, AMMECR1L, ANKIB1, ANKRA2, ANKRD42, ANKRD46, ANOS1, AP1G1, AP4S1, APC, ARHGAP20, ARHGEF40, ARHGEF7, ARMC9, ARMCX3, ARPP19, ARPP21, ARRDC3, ASB3, ASIC1, ASIC4, ATF3, ATM, ATP6AP1, ATP6V0E2-AS1, ATP6V1G1, ATRX, AVIL, AZIN2, B3GALT4, B3GNT9, BATF2, BATF3, BAZ2B, BBS2, BCAP29, BCAR3, BCO2, BCOR, BDKRB2, BEND7, BLCAP, BLOC1S2, BLOC1S5, BNIP3L, BORCS7, BRD3OS, BRINP1, BRWD1, BTN2A2, C18orf32, C1orf21, C1orf56, C1QTNF4, C6orf47, CA10, CACNG1, CAMK2D, CAMSAP2, CBR3, CBX7, CCBE1, CCDC121, CCDC126, CCDC28A, CCDC74B, CCDC90B, CCM2, CCNDBP1, CCSER1, CD248, CDC42EP3, CDH11, CDKL5, CELSR1, CEND1, CEP57L1, CFAP184, CFAP53, CHD9, CHST11, CHST14, CHST8, CHSY1, CIB1, CIRBP, CLASP2, CLCN6, CLIP2, CLSTN3, CLU, CMC2, CMTM6, CNKSR3, CNNM2, CNTROB, COL13A1, COL23A1, COLCA1, COLEC11, CORO2A, CORO2B, COX20, CPEB4, CRB1, CREB5, CRISPLD1, CRTAC1, CRTAP, CRY2, CRYBG3, CRYL1, CSGALNACT2, CSRNP2, CSRNP3, CTSA, CTSF, CTSK, CYB561, CYB5R1, DACH1, DCXR, DEPP1, DGKI, DISC1, DKK2, DKK3, DMRTC1 (PMID 23724009)
- DNAJB5, DNAJB9, DNAJC1, DNM3, DNM3OS, DOCK1, DPP6, DPY19L1P1, DPYSL3, DRC8, DUSP16, DUSP2, DUSP5, DZIP3, EBF1, ECEL1, ECHDC1, EGLN1, EHBP1L1, EIF4A2, EIF4G3, ELAPOR2, ELAVL4, ELMO1, ELMOD1, ELMOD3, ELP4, EMC3, ENC1, EPB41L1, EPB41L4A-DT, EPHB3, ERCC2, ERN1, ERO1B, ESRRG, ETFDH, ETV3, EVA1A, EVC, EXTL2, EXTL3, FAM111A, FAM131B, FAM13A, FAM161B, FAM181B, FAM222A, FAM30A, FAM78B, FANK1, FAXC, FBXL5, FBXO34, FER1L4, FGD6, FHIP2A, FHL2, FKRP, FMN2, FNDC3B, FOSL2, FOXJ2, FOXL1, FOXN3, FRMD3, FRMD6, FSTL1, FZD1, FZD5, FZD7, G3BP2, GABARAPL1, GABARAPL2, GALNT14, GALNT6, GCC2, GFPT2, GFRA2, GLB1, GLIPR2, GMEB1, GNGT1, GOLGA3, GPER1, GPR155, GREM2, GRIA3, GRK3, GRXCR1, GULP1, H3-3B, HAGLR, HBP1, HCN3, HDAC5, HDGFL3, HDHD2, HEBP2, HECA, HEXIM1, HGSNAT, HIPK3, HMGCL, HNRNPU, HOXD10, HS3ST2, HS3ST5, HSD17B11, HSPA6, HTR7, ICAM2, IFITM3, IFT70A, IFT88, IGSF11, IGSF8, IKZF2, IL17D, ILRUN, IQCN, IRF3, ISLR2, ITGB1, ITPKA, JADE2, KANSL3, KAT6B, KATNAL1, KCNA2, KCNMB4, KCTD11, KCTD12, KCTD19, KDSR, KHNYN, KIAA0232, KIAA0408, KIAA1328, KIDINS220, KIF26A, KLF10, KLF12, KLF13, KLHDC8A, KLHL24, KLHL36, KLHL9, KREMEN1, KRT86 (PMID 23724009)
- LAMB2, LAMP1, LARP6, LAYN, LGALS3, LGI1, LHFPL2, LIN7B, LINC00482, LINC00525, LINC00526, LINC01116, LINC01587, LITATS1, LMBRD1, LONRF2, LOXL2, LPAR1, LRRC57, LRRC73, LRRCC1, LSAMP, LTBP3, LTK, LY6S-AS1, LYST, LZIC, MACF1, MAFG, MAGEH1, MAN1A2, MAP3K1, MAP3K14, MAP4K5, MAP6D1, MAPK14, MAPK1IP1L, MATN1, MBTPS1, METRN, MEX3B, MFSD1, MGAT4A, MGP, MINDY1, MKRN1, MMP15, MMP28, MPP1, MPP4, MRTFA, MST1L, MSX2P1, MTMR9, MYO9A, MYOZ2, NANOS1, NAP1L5, NCOA7, NDFIP1, NDRG2, NECAB1, NELL2, NEU4, NF1, NFE2L2, NFIA, NFYA, NOL3, NPEPPS, NPTX1, NR4A3, NREP, NRG1, NRSN1, NTN4, NTNG2, NUDT16L1, ODF2L, OGA, OLA1, OLFM3, OSBPL10, OSBPL5, OSTM1, OTUD1, OTUD5, OTULINL, PACC1, PAF1, PAIP1, PAQR8, PARVA, PBX3, PCDH7, PCDHA11, PCDHB10, PCDHB14, PCDHGA8, PCGF1, PDGFRB, PDLIM5, PDLIM7, PEA15, PEX7, PGM3, PGPEP1, PHAX, PHF21A, PIGK, PIKFYVE, PIP4P2, PITPNC1, PIWIL4, PJA2, PKIA, PLCB1, PLPP1, PLPP4, POFUT2, POTEE, POU2AF3, PPARD, PPM1A, PPM1D, PPP1R13L, PPP1R16B, PPP1R18, PPP1R3B, PPP1R3C, PPP2R5A, PPP2R5B, PRCP, PRKCE, PRKRIP1, PTAR1, PTEN, PTGR1, PTN, PTOV1, PTPN18, PTPRA, PTPRB, PTPRH, PTPRR, PURG, PWWP3A, PYGO1, RAB24, RAB2A (PMID 23724009)
- RAB3B, RAB3D, RAB42, RAB43, RAC1, RAI2, RANBP9, RAP2C-AS1, RASL10A, RASL10B, RASSF3, RAX, RBMS1, RBPMS, RECK, RFLNB, RFPL1, RFPL2, RGS13, RGS2, RHBDF1, RHOBTB2, RHOC, RHOU, RIMBP2, RIPK2, RMDN3, RNASEH2C, RNF103, RNF11, RNF121, RNF152, RNF170, RNF213, ROR1, RORA, RPL30, RPRM, RRAGC, RRAS, RUFY2, RUFY3, RUNDC3B, RUSF1, S100A10, SAMD11, SAMD4A, SAMD9L, SAMTOR, SCD5, SCG2, SCGN, SCHIP1, SCN8A, SCPEP1, SCRN3, SCYL2, SEL1L3, SEMA5A, SEMA6D, SEPHS1, SEPTIN12, SERGEF, SERTAD1, SETDB2, SEZ6L2, SFMBT2, SFRP1, SGIP1, SGK1, SH2B3, SH3BP5L, SH3GLB1, SH3PXD2A, SHANK2, SHD, SIPA1L2, SLC12A4, SLC1A2, SLC25A35, SLC29A3, SLC2A4RG, SLC31A1, SLC31A2, SLC32A1, SLC38A12, SLC41A2, SLC41A3, SLC48A1, SLC4A8, SLC7A14, SLC9D1, SLIT2, SMAGP, SMG6, SMIM10L2B, SMIM11, SMIM29, SMIM3, SMOC1, SNAI1, SNAI2, SNAI3-AS1, SNCAIP, SNN, SNX21, SOCS5, SOHLH1, SORCS1, SORCS2, SOX5, SP1, SPDYE8, SPRY1, SPSB1, SPSB2, SRA1, SRXN1, SSH3, ST7-AS1, STK33, STN1, STRIP1, STRN, STUB1, SUCO, SVOP, SWI5, SYNE1, SYNJ2, SYNPO2, SYT15, SYT17, SYT5, SYTL3, TASOR, TBC1D9, TCAF1, TCERG1L, TDH, TDRD7, TEX38, ERI1, THRA, THSD4, TLL2, TLX2, TM2D3, TMEM105, TMEM181 (PMID 23724009)
- TMEM204, TMEM245, TMEM42, TMEM50A, TMEM51, TMEM54, TMEM86A, TMTC4, TMX4, TNFAIP1, TNFSF4, TOB2P1, TOM1L2, TPBG, TPST1, TRIB1, TRIM45, TRIO, TSLP, TSN, TSPAN5, TTC9, TULP4, TYW5, UBE2I, UBE3A, ULK1, ULK2, UNC50, UPP1, USP20, USP32P2, USP46-DT, USP9X, VASN, VCAN, VEZF1, VGF, VPS13B, VPS13D, VSTM2A, WAC, WBP1, WIPI1, WTAP, XKR4, XPR1, XYLT1, YPEL2, YPEL4, ZBED5, ZBTB20, ZC3H11A, ZCCHC14, ZDHHC21, ZFTRAF1, ZFYVE1, ZKSCAN1, ZMAT4, ZMYM6, ZNF112, ZNF195, ZNF322P1, ZNF471, ZNF507, ZNF521, ZNF641, ZNF77, ZNF853, ZNF862, ZNRF1, ZRANB1, ZYX (PMID 23724009)
- ABCC4, ACADM, ADCY5, ADGRF1, ADH1A, ADH1C, ADRA1B, ADRB2, AFAP1L2, ANG, ANKRD2, ANKRD22, ANKRD33B, ANKS6, ANO1, ARHGEF10L, AUTS2, B3GNT7, BDKRB1, BIN1, BIRC3, BMF, BTN3A1, BTN3A2, BTN3A3, C1R, C1S, CAMK2G, CARD6, CARINH, CCN2, CCNO, CDH5, CEACAM1, CEACAM6, CEACAM7, CFI, CGN, CHKA, CIB4, CLEC2D, CLINT1, CNDP1, CNP, COXFA4L3, CTSS, CYTH1, DCLK2, DDIT4L, DHX58, DOCK8, DYRK2, ECE1, EGF, ELF3, ENPP5, EPDR1, EPS8, ERP27, EYA2, FAM107B, FAM169A, SACK1A, FGG, FIRRM, FOXO3, FRK, FRY, GALNT12, GATB, GBP1, GBP3, GBP4, GC, GLYATL2, GNE, GPR160, GPX8, HERC6, HIPK2, HLA-DQB1, HOXC9, HS3ST1, IDH1, IDS, IFI44, IFIT2, IL1RN, INAVA, INPP4B, INSR, INSYN1, IQGAP2, KIAA0513, KLF3, KRT13, KRT14, KRT40, LAMA3, LGALS9C, LMO2, LRG1, LXN, LYPD1, MAG, MAN1C1, MBOAT1, MELTF, MTHFR, MUC20, NDRG4, NEDD4L, NEURL3, NFKBIZ, NMB, NT5E, OLAH, OLFM4, OPTN, PAPSS2, PARP14, PARP9, PCED1B, PELI2, PGM2L1, PIGR, PIK3R1, PLA2G10, PLAU, PLEKHS1, PNKD, PSMB10, PTGES, PTK7, QPRT, RAI14, RARA-AS1, RASEF, RASL11A, RASSF2, RGS10, RHBDL2, RHOBTB1, RIPK4, RIT1, RNASE1, RNASE4, RNF43, ROPN1L, RPGRIP1 (PMID 23830798)
- RTP4, SAA1, SAA2, SAMD12, SAMD9, SCN4B, SCNN1G, SDCBP2, SELE, SH3TC2, SLC16A5, SLC22A4, SLC6A6, SOX4, SP140, SRI, ST3GAL4, ST6GALNAC1, STEAP4, SYTL2, TBC1D1, TCHH, TLR3, TMEM238L, TMPRSS2, TMPRSS4, TPM4, TRANK1, TRIM22, TRIM6, TRO, TSPAN14, USP30-AS1, VLDLR-AS1, WIPF3, YPEL5, ZFP36L1, ZNF503-AS1, ZNF710 (PMID 23830798)
- ADA, ADGRE1, AIF1, ALAS1, ALOX5AP, AP1S2, ARHGAP4, ARHGAP45, ATP6V0A1, AXIN1, AZU1, BAK1, BPI, BTG2, CADM1, CAMK1, CAMTA2, CAPG, CASP9, CCDC22, CCL4, CCL5, CCND1, CCR1, CD300A, CD300C, CD38, CD53, CEBPB, CEBPD, CLTB, CORO1A, CREB3, CREG1, CSRP1, CST3, CTSD, CXCR5, CYBA, CYBB, DAPK2, DHRS3, DOK2, DPH1, ECI1, EDN1, EDN2, EGR3, EXOC3, FAM89B, FBP1, FCER1G, FES, FGR, FLOT1, FOSB, FOXO4, FUCA1, FUT4, GALT, GCA, GGT1, GLRX, GPX1, GRN, GSN, GSTM1, GSTO1, H2AC18, HCK, HK3, HLA-C, HLA-E, HLA-G, HPD, ICAM3, IER3, IFI35, IL10RB, ILK, IRF1, IRF9, ITGAM, ITGB2, ITGB7, KAT5, LASP1, LCK, LCP2, LGALS1, LGALS9, LILRA2, LILRA3, LST1, LY6E, MYD88, NCF1, NFE2, NHERF1, NIPSNAP1, NKG7, NPC2, OGG1, P2RY14, PAK1, PDXK, PGD, PIK3CD, PIK3CG, PIM1, PKN1, PLAAT4, PLEK, POLD4, POR, PRKCB, PRKCD, PRMT2, PSMB9, PSME2, PTK2B, RAB31, RAB5C, RPS2, S100A4, S100A8, S100A9, SAT1, SELL, SERPINB1, SIPA1, SLA, SLC16A3, SLC2A5, SLC36A1, SMOX, SMPD1, SPP1, SURF1, TAF10, TAP1, TCIRG1, TGM5, THEMIS2, TIMP1, TMC6, TNFAIP2, TNFRSF14, TNFSF14, TOR1B (PMID 15498508)
- TUBA4A, TUBB2B, TWF2, UBA7, UROS, VASP, WARS1, ZCCHC24 (PMID 15498508)
- ABCC3, ADIRF, AKAP12, ALDH2, ANXA11, AOPEP, BBOX1, BLNK, BLVRB, CA2, CD55, CFB, CHI3L1, CLEC7A, CRYAB, CST6, CYB5R2, CYP24A1, CYP4B1, DAPK1, DUOX1, DUSP1, ERMP1, GABARAPL3, GABRP, GBP2, GPNMB, GPR137B, GPRC5A, H1-2, H2BC21, HBD, HOPX, HSD17B1, HSD17B2, IGFBP6, IRS2, ISYNA1, IVL, KLF4, KLK10, KLK13, KLK7, KRT23, KRT4, KYNU, LIF, MAB21L4, MATN2, MIR22HG, MMP2, MMP3, MMP7, MUC16, NCF2, NEBL, NET1, NRIP1, NUPR1, PGAP2, PIK3IP1, PLA2G2A, PLD1, PPP2R2B, S100P, SCEL, SERPINB3, SERPINB4, SIDT2, SLC16A2, SLC16A4, SOD2, SPINK5, SPON2, ST6GALNAC2, TBC1D3F, TP53TG1, TRADD, VTCN1, WFDC2 (PMID 16249480)
